Organism: Mannheimia haemolytica (Pasteurella haemolytica)

Sub-pathway: 3-deoxy-D-manno-octulosonate from D-ribulose 5-phosphate
Step 2 of 3: 2-dehydro-3-deoxyphosphooctonate aldolase, gene kdsA, UniProt P95514, EC 2.5.1.55
  D-arabinose 5-phosphate + phosphoenolpyruvate + H2O = 3-deoxy-alpha-D-manno-2-octulosonate-8-phosphate + phosphate [RHEA:14053]
  Location: Cytoplasm

Pathway: 3-deoxy-D-manno-octulosonate biosynthesis (carbohydrate biosynthesis) in Mannheimia haemolytica (Pasteurella haemolytica).
